Enzyme: sn-1 oleoyl-lipid 12-desaturase
EC 1.14.19.45
Class: Oxidoreductases > Acting on paired donors, with incorporation or reduction of molecular oxygen > With oxidation of a pair of donors resulting in the reduction of O2 to two molecules of water
Systematic name: 1-oleoyl-2-acyl-[glycerolipid],ferredoxin:oxygen oxidoreductase (12,13-cis-dehydrogenating)
Also called: desA (gene name)

## Reaction
a 1-oleoyl-2-acyl-[glycerolipid] + 2 reduced ferredoxin [iron-sulfur] cluster + O2 + 2 H+ = a 1-linoleoyl-2-acyl-[glycerolipid] + 2 oxidized ferredoxin [iron-sulfur] cluster + 2 H2O

## Substrates
1-oleoyl-2-acyl-[glycerolipid]; reduced ferredoxin [iron-sulfur] cluster; O2; H+

## Products
1-linoleoyl-2-acyl-[glycerolipid]; oxidized ferredoxin [iron-sulfur] cluster; H2O

## Comment
The enzyme, characterized from cyanobacteria, introduces a cis double bond at carbon 12 of oleoyl groups (18:1) attached to the sn-1 position of glycerolipids. The enzyme is a methyl-end desaturase, introducing the new double bond between a pre-existing double bond and the methyl-end of the fatty acid. It is nonspecific with respect to the polar head group of the glycerolipid.

## Orthologs
acyl-lipid omega-6 desaturase (Delta-12 desaturase) (FAD6, desA, K10255): Arabidopsis FAD6

## History
EC 1.14.19.45 created 2015

## References
Wada H et al. Enhancement of chilling tolerance of a cyanobacterium by genetic manipulation of fatty acid desaturation. Nature 347:200-3 (1990) PMID:2118597
Higashi S and Murata N. An in Vivo Study of Substrate Specificities of Acyl-Lipid Desaturases and Acyltransferases in Lipid Synthesis in Synechocystis PCC6803. Plant Physiol 102:1275-1278 (1993) PMID:12231903
Amiri RM et al. Expression of acyl-lipid Delta12-desaturase gene in prokaryotic and eukaryotic cells and its effect on cold stress tolerance of potato. J Integr Plant Biol 52:289-97 (2010) PMID:20377689
